Potassium voltage-gated channel subfamily KQT member 1 (gene KCNQ1, UniProt P51787, HMDBP02530, locus 11p15.5); also called IKs producing slow voltage-gated potassium channel subunit alpha KvLQT1, KQT-like 1, Voltage-gated potassium channel subunit Kv7.1

Organism: Homo sapiens
Location: Cell membrane; Multi-pass membrane protein; Multi-pass membrane protein; Cytoplasmic vesicle membrane
General function: Involved in ion channel activity
Specific function: Probably important in cardiac repolarization. Associates with KCNE1 (MinK) to form the I(Ks) cardiac potassium current. Elicits a rapidly activating, potassium-selective outward current. Muscarinic agonist oxotremorine-M strongly suppresses KCNQ1/KCNE1 current in CHO cells in which cloned KCNQ1/KCNE1 channels were coexpressed with M1 muscarinic receptors. May associate also with KCNE3 (MiRP2) to form the potassium channel that is important for cyclic AMP-stimulated intestinal secretion of chloride ions, which is reduced in cystic fibrosis and pathologically stimulated in cholera and other forms of secretory diarrhea
Domains: Ion_trans (PF00520), KCNQ_channel (PF03520)

Pathways
Acebutolol Action Pathway (SMP00296); Alprenolol Action Pathway (SMP00297); Amiodarone Action Pathway (SMP00665); Amlodipine Action Pathway (SMP00376); Arbutamine Action Pathway (SMP00664); Atenolol Action Pathway (SMP00298); Betaxolol Action Pathway (SMP00299); Bevantolol Action Pathway (SMP00668); Bisoprolol Action Pathway (SMP00300); Bopindolol Action Pathway (SMP00657); Bupranolol Action Pathway (SMP00670); Carteolol Action Pathway (SMP00658); Carvedilol Action Pathway (SMP00367); Diltiazem Action Pathway (SMP00359); Disopyramide Action Pathway (SMP00325); Dobutamine Action Pathway (SMP00662); Epinephrine Action Pathway (SMP00661); Esmolol Action Pathway (SMP00301); Felodipine Action Pathway (SMP00377); Flecainide Action Pathway (SMP00331); Fosphenytoin (Antiarrhythmic) Action Pathway (SMP00326); Ibutilide Action Pathway (SMP00332); Isoprenaline Action Pathway (SMP00663); Isradipine Action Pathway (SMP00378); Labetalol Action Pathway (SMP00368); Levobunolol Action Pathway (SMP00666); Lidocaine (Antiarrhythmic) Action Pathway (SMP00328); Metipranolol Action Pathway (SMP00667); Metoprolol Action Pathway (SMP00302); Mexiletine Action Pathway (SMP00329); Muscle/Heart Contraction (SMP00588); Nadolol Action Pathway (SMP00303); Nebivolol Action Pathway (SMP00366); Nifedipine Action Pathway (SMP00379); Nimodipine Action Pathway (SMP00380); Nisoldipine Action Pathway (SMP00381); Nitrendipine Action Pathway (SMP00382); Oxprenolol Action Pathway (SMP00304); Penbutolol Action Pathway (SMP00305); Phenytoin (Antiarrhythmic) Action Pathway (SMP00327); Pindolol Action Pathway (SMP00306); Practolol Action Pathway (SMP00669); Procainamide (Antiarrhythmic) Action Pathway (SMP00324); Propranolol Action Pathway (SMP00307); Quinidine Action Pathway (SMP00323); Sotalol Action Pathway (SMP00660); Timolol Action Pathway (SMP00659); Tocainide Action Pathway (SMP00330); Verapamil Action Pathway (SMP00375)

Associated metabolites
Chloride ion; Potassium; Indapamide (PMID 11804849, 11351021, 11752352); Bepridil (PMID 10860024, 14716203, 9765513)

Gene Ontology
Component: cell part; macromolecular complex; protein complex; membrane; ion channel complex; cation channel complex; potassium channel complex; voltage-gated potassium channel complex
Function: transporter activity; transmembrane transporter activity; substrate-specific transmembrane transporter activity; ion transmembrane transporter activity; ion channel activity; cation channel activity; potassium channel activity; voltage-gated potassium channel activity
Process: establishment of localization; transport; ion transport; cation transport; transmembrane transport; monovalent inorganic cation transport; potassium ion transport

References
PMID 9024139, PMID 9693036, PMID 10220144, PMID 10973849, PMID 9312006, PMID 9799083, PMID 10024302, PMID 9108097, PMID 8900283, PMID 8528244, PMID 9305853, PMID 9323054, PMID 10713961, PMID 10654932, PMID 10646604, PMID 18165683, PMID 10704188, PMID 8872472, PMID 8818942, PMID 9386136, PMID 9272155, PMID 9302275, PMID 9570196, PMID 9641694, PMID 9781056, PMID 9482580, PMID 9702906, PMID 10090886, PMID 10367071, PMID 9927399, PMID 10482963, PMID 10220146, PMID 10409658, PMID 10728423, PMID 12522251, PMID 15159330